Glycosylphosphatidylinsitol ethanolamine-phosphate transferase III complex
Organism: Drosophila melanogaster
Complex Portal accession: CPX-2695
Also called: GPI ethanolamine phosphate transferase 3

Ethanolamine phosphate transferase involved in glycosylphosphatidylinositol (GPI)-anchor biosynthesis. Transfers ethanolamine phosphate to the 6-position of the GPI third mannose in Man-Man-Man-(EtNP)Man-GlcN-(acyl)PI, sequentially followed by the addition of a phosphoethanolamine moiety to the second mannose by the GPI-ET-II complex (CPX-2676).

Properties: PIG-F acts to stablize the PIG-O enzyme.

Gene Ontology: mannose-ethanolamine phosphotransferase activity (GO:0051377); endoplasmic reticulum membrane (GO:0005789)

Components:
- PIG-O (UniProt A1ZB84)
- PIG-F (UniProt Q9VW21)

EC: 2
Evidence: biological system reconstruction evidence based on inference from background scientific knowledge used in manual assertion (ECO:0005547)
References: PMID 29484956, PMID 23250212